Curated chemical-gene interactions, Comparative Toxicogenomics Database
Organism: Rattus norvegicus

Interactions in context:
- the compound inhibits the reaction [N(6)-cyclopentyladenosine results in increased phosphorylation of AKT1 protein] (PMID 35901927)
- the compound inhibits the reaction [N(6)-cyclopentyladenosine inhibits the reaction [Hydrogen Peroxide results in increased expression of BAX protein]] (PMID 35901927)
- the compound inhibits the reaction [N(6)-cyclopentyladenosine results in increased expression of BCL2 protein] (PMID 35901927)
- the compound inhibits the reaction [N(6)-cyclopentyladenosine results in increased expression of BCL2L1 protein] (PMID 35901927)
- the compound inhibits the reaction [N(6)-cyclopentyladenosine results in increased expression of CAT protein] (PMID 35901927)
- the compound inhibits the reaction [N(6)-cyclopentyladenosine results in increased expression of GPX1 protein] (PMID 35901927)
- the compound inhibits the reaction [N(6)-cyclopentyladenosine results in increased phosphorylation of MAPK1 protein] (PMID 35901927)
- the compound inhibits the reaction [N(6)-cyclopentyladenosine results in increased phosphorylation of MAPK3 protein] (PMID 35901927)
- the compound inhibits the reaction [Chloroquine affects the localization of SLC2A4 protein] (PMID 27160165)

Effects on cell and tissue processes:
- the compound inhibits the reaction [N(6)-cyclopentyladenosine inhibits the reaction [Hydrogen Peroxide results in increased apoptotic process]], in Myoblasts, Cardiac, Cell Line (PMID 35901927)
- the compound inhibits the reaction [N(6)-cyclopentyladenosine inhibits the reaction [[Hydrogen Peroxide affects reactive oxygen species metabolic process] which results in increased abundance of Reactive Oxygen Species]], in Myoblasts, Cardiac, Cell Line, Intracellular Space (PMID 35901927)
- the compound inhibits the reaction [N(6)-cyclopentyladenosine inhibits the reaction [[Hydrogen Peroxide affects reactive oxygen species metabolic process] which results in increased abundance of Reactive Oxygen Species]], in Myoblasts, Cardiac, Cell Line, Mitochondria (PMID 35901927)

Compound: gallein (MeSH C007820)
